poly(A) RNA polymerase Cid12
KEGG ortholog K11700
Symbol: CID12
EC: 2.7.7.19

## Functional classification
* KEGG Orthology (KO) > Brite Hierarchies > Protein families: genetic information processing > Chromosome and associated proteins
* Enzymes > 2. Transferases > 2.7  Transferring phosphorus-containing groups > 2.7.7  Nucleotidyltransferases > 2.7.7.19  polynucleotide adenylyltransferase
* Chromosome and associated proteins > Eukaryotic type > Gene silencing > RNA interference (RNAi) pathway > RDRC (RNA-directed RNA polymerase complex)

## Genes in model organisms
* Schizosaccharomyces pombe (fission yeast): cid12

## References
* Motamedi MR et al. Two RNAi complexes, RITS and RDRC, physically interact and localize to noncoding centromeric RNAs. Cell 119:789-802 (2004) doi:10.1016/j.cell.2004.11.034
